S-adenosyl-L-methionine:(+)-kolavelool O-methyltransferase
KEGG reaction R11954

[Equation]
S-Adenosyl-L-methionine + (+)-Kolavelool <=> S-Adenosyl-L-homocysteine + (+)-O-Methylkolavelool

[Compounds]
  S-Adenosyl-L-methionine (C00019, C15H22N6O5S)
  S-Adenosyl-L-homocysteine (C00021, C14H20N6O5S)
  (+)-Kolavelool (C21653, C20H34O)
  (+)-O-Methylkolavelool (C21800, C21H36O)

[Substrate-product pairs]
  S-Adenosyl-L-methionine / S-Adenosyl-L-homocysteine (RC00003)
  (+)-Kolavelool / (+)-O-Methylkolavelool (RC02082)

[Enzymes]
  (+)-O-methylkolavelool synthase (EC 2.1.1.347)

[Orthologs]
  (+)-O-methylkolavelool synthase (K22577)
